Drug: Miglitol (JP19/USAN/INN)
KEGG drug D00625
Also called: Glyset (TN)

Properties
Formula: C8H17NO5
Exact mass: 207.1107
Mol weight: 207.22

Efficacy
Antidiabetic, alpha-Glucosidase inhibitor

Diseases
Type 2 diabetes mellitus

Targets
GAA
GANC
MGAM

Pathways of the targets
Galactose metabolism (hsa00052)
Starch and sucrose metabolism (hsa00500)
Carbohydrate digestion and absorption (hsa04973)

Class
Antidiabetic agent
DG02044  Hypoglycemic agent
DG01663  alpha-Glucosidase inhibitor

Classification
Anatomical Therapeutic Chemical (ATC) classification > A ALIMENTARY TRACT AND METABOLISM > A10 DRUGS USED IN DIABETES > A10B BLOOD GLUCOSE LOWERING DRUGS, EXCL. INSULINS > A10BF Alpha glucosidase inhibitors > A10BF02 Miglitol
USP drug classification > Blood Glucose Regulators > Antidiabetic Agents > Glucose Control Agents, Other > Miglitol
Therapeutic category of drugs in Japan > 3  Agents affecting metabolism > 39  Other agents affecting metabolism > 396  Antidiabetic agents > 3969  Others
Drug groups > Antidiabetic agent > DG02044  Hypoglycemic agent > DG01663  alpha-Glucosidase inhibitor
Drug classes > Antidiabetic agent > DG01663  alpha-Glucosidase inhibitor
Drug classes > Antidiabetic agent > DG02044  Hypoglycemic agent
Target-based classification of drugs > Enzymes > Hydrolases (EC3) > Glycosidases > GAA
Target-based classification of drugs > Enzymes > Hydrolases (EC3) > Glycosidases > GANC
Target-based classification of drugs > Enzymes > Hydrolases (EC3) > Glycosidases > MGAM
Drugs listed in the Japanese Pharmacopoeia > Chemicals
New drug approvals in Japan [br08318.html] > Drugs with new active ingredients

Comment
alpha-glucosidase inhibitors
Same as: C07708
Therapeutic category: 3969
ATC code: A10BF02
Product: D00625<JP/US>

Cross-references
CAS: 72432-03-2
PubChem: 7847691
ChEBI: 6935
PDB-CCD: MIG[PDBj]
LigandBox: D00625
NIKKAJI: J22.799D
